clcc1 (ZFIN:ZDB-GENE-121114-9)
Organism: Danio rerio
Type: Gene Ontology causal activity model

Annotated activities:
- clcc1 acts causally upstream of or within retina development in camera-type eye [PMID 30157172]